Organism: Bacillus amyloliquefaciens FZB42
Source: RegPrecise 3
Regulator type: RNA regulatory element
Size: 3 genes in 2 operons
Method: comparative genomics reconstruction; positions are relative to the first gene's start codon

Regulated operons:
Operon proI
  Element: GGAACGCGATGACGA... at -252 (score 86.8)
  proI (RBAM_021930): Pyrroline-5-carboxylate reductase (EC 1.5.1.2)
Operon proB-proA
  Element: ATTGAGCGTTGAAGA... at -282 (score 93.2)
  proB (RBAM_012930): Glutamate 5-kinase (EC 2.7.2.11)
  proA (RBAM_012940): Gamma-glutamyl phosphate reductase (EC 1.2.1.41)

Regulon: T-box(Pro) regulon
Biological process: Amino acid metabolism
Effector: Pro-tRNA
Regulator family: RF00230
Regulog: T-box(Pro) - Bacillales
